UGT1A3, UDP glucuronosyltransferase 1 family, polypeptide A3 (Homo sapiens)
============================================================

Lipid-related gene in the LIPID MAPS Proteome Database (LMP002186). Gene ID 54659. UniProt P35503.

Synonyms: UDPGT; UDPGT 1-3; UGT-1C; UGT1-03; UGT1.3; UGT1C
Map Location: 2q37
EC Number: 2.4.1.17
Summary: This gene encodes a UDP-glucuronosyltransferase, an enzyme of the glucuronidation pathway that transforms small lipophilic molecules, such as steroids, bilirubin, hormones, and drugs, into water-soluble, excretable metabolites. This gene is part of a complex locus that encodes several UDP-glucuronosyltransferases. The locus includes thirteen unique alternate first exons followed by four common exons. Four of the alternate first exons are considered pseudogenes. Each of the remaining nine 5' exons may be spliced to the four common exons, resulting in nine proteins with different N-termini and identical C-termini. Each first exon encodes the substrate binding site, and is regulated by its own promoter. Substrates of this enzyme include estrone, 2-hydroxyestrone, and metabolites of benzo alpha-pyrene. [provided by RefSeq, Jul 2008]
Catalytic Activity: UDP-glucuronate + acceptor = UDP + acceptor beta-D-glucuronoside.
Function: UDPGT is of major importance in the conjugation and subsequent elimination of potentially toxic xenobiotics and endogenous compounds. Isoform 2 lacks transferase activity but acts as a negative regulator of isoform 1.
Similarity: Belongs to the UDP-glycosyltransferase family.
Subcellular Location: Microsome. Endoplasmic reticulum membrane {ECO
Subunit: Isoform 1 interacts with isoform 2/i2 suggesting that oligomerization is involved in negative regulation of transferase activity by isoform 2. Isoform 1 also interacts with respective i2 isoforms of UGT1A1, UGT1A4, UGT1A6, UGT1A7, UGT1A8, UGT1A9 and UGT1A10.
Tissue Specificity: Isoform 1 and isoform 2 are expressed in liver, kidney, colon and small intestine. Isoform 1 but not isoform 2 is expressed in esophagus.
KEGG pathways: Chemical carcinogenesis; Steroid hormone biosynthesis
GO function: enzyme binding (IDA); glucuronosyltransferase activity (IDA); protein heterodimerization activity (IDA); protein homodimerization activity (IDA); retinoic acid binding (IDA); UDP-glycosyltransferase activity (TAS)
GO process: cellular glucuronidation (IDA); flavonoid glucuronidation (IDA); metabolic process (TAS); retinoic acid metabolic process (IC); xenobiotic glucuronidation (IDA)
GO component: endoplasmic reticulum (IDA); integral component of membrane (IEA)
Domains: UDP-glucuronosyl/UDP-glucosyltransferase